Reaction: ATP + H2O + Mg2+ + Protoporphyrin <-> ADP + Phosphate + 2 H+ + Magnesium protoporphyrin (SABIO-RK)

Synechocystis sp.: magnesium chelatase (EC 6.6.1.1), chlD (P72772), chlI (P51634), chlH (P73020), chlI (P51634). Source: Magnesium-dependent ATPase activity and cooperativity of magnesium chelatase from Synechocystis sp. PCC6803 (PMID 15051720).
  - Protoporphyrin + H2O + ATP + Mg2+ => Phosphate + ADP + H+ + Magnesium protoporphyrin; rate law Hill Cooperativity; recombinant; pH 7.7, 34 °C; rate const. 0.001617 ± 6.667e-05 s^-1, Km(Protoporphyrin) 3.2e-06 M, Hill coefficient(Mg2+) 5.4 ± 0.7, S_half(Mg2+) 0.0046 ± 0.0001 M, concentration(Mg2+) 0.001 to 0.009 M
Synechocystis sp.: magnesium chelatase (EC 6.6.1.1), chlD (P72772), chlI (P51634), chlH (P73020), chlD (P72772). Source: Magnesium-dependent ATPase activity and cooperativity of magnesium chelatase from Synechocystis sp. PCC6803 (PMID 15051720).
  - Protoporphyrin + H2O + Mg2+ + ATP => Magnesium protoporphyrin + H+ + Phosphate + ADP; rate law Hill Cooperativity; recombinant; pH 7.7, 34 °C; S_half(Mg2+) 0.0038 ± 0.0003 M, Hill coefficient(Mg2+) 3.3 ± 0.9, Km(ATP) 0.00045 M, concentration(Mg2+) 0.001 to 0.009 M, Vmax 5.167e-09 ± 5e-10 M s^-1, rate const. 1.15e-05 ± 1.667e-06 s^-1
  - Mg2+ + ATP + H2O + Protoporphyrin => Magnesium protoporphyrin + Phosphate + H+ + ADP; rate law Hill Cooperativity; recombinant; pH 7.7, 34 °C; Hill coefficient(Mg2+) 3.1 ± 0.4, S_half(Mg2+) 0.0072 ± 0.00077 M, concentration(Mg2+) 0.001 to 0.009 M, Vmax/Km(ATP) 1.15e-05 ± 1.667e-06 s^-1